mefenoxam
Danio rerio, Comparative Toxicogenomics Database, MeSH C473256

Mefenoxam results in increased expression of mRNA:
- casp6a, ctnnb1, cxcl18b, cycsa, il6, mmp9, myca, rela, tgfb1a, tnfa, tp53 (PMID 34863748)

Mefenoxam results in decreased expression of mRNA:
- axin2, myb (PMID 34863748)

Effects on cell and tissue processes:
- mefenoxam results in increased apoptotic process, in Embryo, Nonmammalian (PMID 34863748)
- mefenoxam affects developmental process, in Embryo, Nonmammalian (PMID 34863748)
- [mefenoxam affects developmental process] which affects heart development, in Embryo, Nonmammalian, Heart (PMID 34863748)
- mefenoxam affects hematopoietic stem cell homeostasis, in Embryo, Nonmammalian, Tail, Blood (PMID 34863748)
- 2-amino-4-(3,4-(methylenedioxy)benzylamino)-6-(3-methoxyphenyl)pyrimidine promotes the reaction [mefenoxam affects macrophage homeostasis], in Embryo, Nonmammalian, Head (PMID 34863748)
- IWR-1 compound inhibits the reaction [mefenoxam affects macrophage homeostasis], in Embryo, Nonmammalian, Head (PMID 34863748)
- mefenoxam affects macrophage homeostasis, in Embryo, Nonmammalian, Head (PMID 34863748)
- 2-amino-4-(3,4-(methylenedioxy)benzylamino)-6-(3-methoxyphenyl)pyrimidine promotes the reaction [mefenoxam affects neutrophil homeostasis], in Embryo, Nonmammalian, Hematopoietic System, Tail (PMID 34863748)
- IWR-1 compound inhibits the reaction [mefenoxam affects neutrophil homeostasis], in Embryo, Nonmammalian, Hematopoietic System, Tail (PMID 34863748)
- mefenoxam affects neutrophil homeostasis, in Embryo, Nonmammalian, Hematopoietic System, Tail (PMID 34863748)
- mefenoxam affects T cell homeostasis, in Embryo, Nonmammalian, Thymus Gland (PMID 34863748)
- mefenoxam affects vitellogenesis, in Embryo, Nonmammalian (PMID 34863748)
- [mefenoxam affects vitellogenesis] which results in increased yolk, in Embryo, Nonmammalian (PMID 34863748)
